Caption: Schematic demonstrating the nucleolus as the hub of ribosome biogenesis and as a critical regulator of cellular homeostasis. Ribosome biogenesis starts with transcription of the 47S pre ribosomal RNA (rRNA) by the PolI preinitiation complex. The 47S transcript is cleaved, processed and packaged to eventually generate the 40S and 60S ribosomal sub-units. The function of the nucleolus is altered by a plethora of environmental and oncogenic stresses. This change in nucleolar function alters numerous cellular processes to alter phenotype and regulate homeostasis. Dashed lines represent movement within the cell. Black stars and yellow dots represent assembly factors. Arrows depict the direction of influence.
Paper: The NF-κB Nucleolar Stress Response Pathway. Hazel C. Thoms, et al. Biomedicines. 2021 Sep;9(9):1082. PMC8471347, F2
Pathway figure: NFKB Nucleolar Stress Response Pathway
